Enzyme: methylaspartate mutase
EC 5.4.99.1
Class: Isomerases > Intramolecular transferases > Transferring other groups
Systematic name: L-threo-3-methylaspartate carboxy-aminomethylmutase
Also called: glutamate mutase; glutamic mutase; glutamic isomerase; glutamic acid mutase; glutamic acid isomerase; methylaspartic acid mutase; beta-methylaspartate-glutamate mutase; glutamate isomerase

Reaction
- L-threo-3-methylaspartate = L-glutamate

Reactions in KEGG
- L-threo-3-Methylaspartate <=> L-Glutamate (R00262)

Substrates
- L-threo-3-methylaspartate

Products
- L-glutamate

Pathways
- Glyoxylate and dicarboxylate metabolism (map00630)
- C5-Branched dibasic acid metabolism (map00660)
- Metabolic pathways (map01100)
- Microbial metabolism in diverse environments (map01120)

Comment
- Requires a cobamide cofactor.

Orthologs
- methylaspartate mutase epsilon subunit (glmE, mutE, K19268)
- methylaspartate mutase sigma subunit (glmS, mutS, K01846)

History
- EC 5.4.99.1 created 1961

References
- BARKER HA et al. THE GLUTAMATE MUTASE SYSTEM. ASSAYS AND PROPERTIES. J Biol Chem 239:3260-6 (1964) PMID:14245371
- Weissbach H et al. ISOLATION AND PROPERTIES OF B(12) COENZYMES CONTAINING BENZIMIDAZOLE OR DIMETHYLBENZIMIDAZOLE. Proc Natl Acad Sci U S A 45:521-5 (1959) PMID:16590408
